Reaction: G10544 + H2O <=> Starch + N-Acylsphingosine
KEGG reaction R06157

## Equation
G10544 + H2O <=> Starch + N-Acylsphingosine

## Compounds
  H2O (C00001, H2O)
  N-Acylsphingosine (C00195, C19H36NO3R)

## Enzymes
  endoglycosylceramidase (EC 3.2.1.123)

## Comment
  Same as: R04118
